Organism: Chelativorans sp. (strain BNC1)

Sub-pathway: GMP from guanine
Step 1 of 1: Xanthine-guanine phosphoribosyltransferase, gene gpt (Meso_1335), UniProt Q11IP4, EC 2.4.2.-, 2.4.2.22
  guanine + 5-phospho-alpha-D-ribose 1-diphosphate => GMP + diphosphate [RHEA:25424]
  xanthine + 5-phospho-alpha-D-ribose 1-diphosphate => XMP + diphosphate [RHEA:10800]
  hypoxanthine + 5-phospho-alpha-D-ribose 1-diphosphate => IMP + diphosphate [RHEA:17973]
  Cofactors: Mg(2+)
  Location: Cell inner membrane; Peripheral membrane protein
  Function: Purine salvage pathway enzyme that catalyzes the transfer of the ribosyl-5-phosphate group from 5-phospho-alpha-D-ribose 1-diphosphate (PRPP) to the N9 position of the 6-oxopurines guanine and xanthine to form the corresponding ribonucleotides GMP (guanosine 5'-monophosphate) and XMP (xanthosine 5'-monophosphate), with the release of PPi. To a lesser extent, also acts on hypoxanthine.
  Evidence for the pathway: by sequence model

Pathway: GMP biosynthesis via salvage pathway (purine metabolism) in Chelativorans sp. (strain BNC1).
